dehydrotomatidine (cpd47873) in ModelSEED biochemistry

formula C27H44NO2, charge 1, mass 413.642; SMILES C[C@H]1CC[C@]2([NH2+]C1)O[C@H]1C[C@H]3[C@@H]4CC=C5C[C@@H](O)CC[C@]5(C)[C@H]4CC[C@]3(C)[C@H]1[C@@H]2C; InChIKey KWVISVAMQJWJSZ-INULWVDGSA-O

MetaCyc CPD-22267

Formed in:
- 26-amino-furostanol => H2O + dehydrotomatidine (rxn60676)
Consumed in:
- NADP + dehydrotomatidine <=> NADPH + H+ + tomatid-4-en-3-one (rxn58363)
- NADP + dehydrotomatidine <=> NADPH + H+ + tomatid-5-en-3-one (rxn58927)